# PLK4-STIL complex

Organism: Homo sapiens
Source: CORUM
Cell line: 293T cells
Purification: coimmunoprecipitation
Reference: PMID 25342035

Subunits (2):
- PLK4 (polo like kinase 4): Serine/threonine-protein kinase PLK4
- STIL (STIL centriolar assembly protein): SCL-interrupting locus protein

Functions: centriole; centriole replication
